L-olivose (cpd23141) in ModelSEED biochemistry

formula C6H12O4, charge 0, mass 148.0; SMILES C[C@@H]1OC(O)C[C@H](O)[C@H]1O; InChIKey FDWRIIDFYSUTDP-YTCQNVEASA-N

MetaCyc CPD-11912

Formed in:
- H2O [inside] + ATP [inside] + L-olivose [outside] => ADP [inside] + Phosphate [inside] + H+ [inside] + L-olivose [inside] (rxn18386, EC 3.6.3.17)